PTEN-regulated signaling pathway
Neuronal intrinsic barriers for axon regeneration in the adult CNS. Fang Sun, et al. Curr Opin Neurobiol. ;20(4):510-518. PMC2911501, F3

PTEN-regulated signaling pathway. In response to receptor tyrosine kinase activation, PI3K phosphorylates and converts the lipid second messenger phosphatidylinositol (4,5) bisphosphate (PIP2) into phosphatidylinositol (3,4,5) trisphosphate (PIP3), which recruits and activates phosphatidylinositol-dependent kinase 1/2 (PDK1/2). PDK1/2, in turn, phosphorylates and activates Akt. PTEN catalyzes the conversion from PIP3 to PIP2. Thus, inactivation of PTEN results in the accumulation of PIP3 and the activation of Akt. Akt controls a host of signaling molecules, including GSK-3 and TSC1/2. Inactivation of the TSC1/2 complex leads to activation of mTOR, which integrates various cellular signals including nutrient availability to control protein translation, cell growth, and other processes. The ribosomal protein S6 kinase (RP-S6) and the eukaryotic initiation factor 4E (eIF-4E) binding protein 1 (4E-BP1) are the mTOR effector molecules executing these functions. Cellular stresses such as hypoxia and low energy induce expression of Redd1/2, which augments TSC1/2 activity and in turn suppress the mTOR activity.

Candidate Homo sapiens genes, from OCR of the figure and alias matching: PDK1, PTEN, BAD, BAX, TSC1, TSC2, MTOR, EIF4E
